Tilorone
Homo sapiens, Comparative Toxicogenomics Database, MeSH D013994

Tilorone results in decreased activity of protein:
- ACHE (PMID 33400519)
